# TMEM233
Organism: Homo sapiens
Identifier: B4DJY2
Protein name: Transmembrane protein 233

Regulation collected from pathway and interaction resources:
AR (Androgen receptor) regulates transcription of TMEM233 [HTRIdb; PMID 20610535]

Intercellular roles and location: peripheral, plasma membrane, transmembrane